Organism: Mus musculus
Source: PhosphoSitePlus regulatory sites

Modified sites with a known effect (2):
- S56 phosphorylation: TAHQRPAsWQSVGAA | process: apoptosis, induced | note: increase CCDC109A current and myocardial cell death | PMID 23051746
- S91 phosphorylation: VISVRLPsRRERCQF | process: apoptosis, induced | note: increase CCDC109A current and myocardial cell death | PMID 23051746

Protein: Mcu (mitochondrial calcium uniporter)
Protein type: Membrane protein, integral; Membrane protein, multi-pass; Mitochondrial
UniProt: Q3UMR5
